hsa-miR-3685
Mus musculus, miRTarBase

Content: experimentally tested microRNA to target interactions; genes are those of the organism named

Weak evidence from HITS-CLIP聽, PMID 24038734 (1):
Ddit4
